Ras signaling pathway
KEGG reference pathway map04014
Class: Environmental Information Processing > Signal transduction

The Ras proteins are GTPases that function as molecular switches for signaling pathways regulating cell proliferation, survival, growth, migration, differentiation or cytoskeletal dynamism. Ras proteins transduce signals from extracellular growth factors by cycling between inactive GDP-bound and active GTP-bound states. The exchange of GTP for GDP on RAS is regulated by guanine nucleotide exchange factors (GEFs) and GTPase-activating proteins (GAPs). Activated RAS (RAS-GTP) regulates multiple cellular functions through effectors including Raf, phosphatidylinositol 3-kinase (PI3K) and Ral guanine nucleotide-dissociation stimulator (RALGDS).

## Interactions and regulation
* Key: -> activation, -| inhibition, => induced expression, =| repressed expression, --- binding, -+- dissociation, ..> indirect effect, -/- lost interaction, ... state change.
* GDP --- HRAS group (HRAS, KRAS, NRAS, MRAS, RRAS, RRAS2)
* NF1 -> HRAS group
* HRAS group -> RASSF1; RASSF5; TIAM1; PIK3CA_B_D/PIK3R1_2_3; AF6; RAF1; RALGDS; RGL1; RGL2; PLCE; RIN1; RALBP1
* HRAS group -| BRAP; RAPGEF5
* RASSF5 -> STK4
* RASSF1 -> STK4; TIAM1
* RASSF1 --- RASSF5
* STK4 --- STK4
* TIAM1 -> RAC1/RAC2/RAC3
* RAC1/RAC2/RAC3 -> PAK1 group (PAK1, PAK2, PAK3, PAK4, PAK5, PAK6); RHOA
* PIK3CA_B_D/PIK3R1_2_3 -> RAC1/RAC2/RAC3
* PIK3CA_B_D/PIK3R1_2_3 -> Phosphatidylinositol-3,4,5-trisphosphate
* Phosphatidylinositol-3,4,5-trisphosphate -> TIAM1; AKT
* AKT -> IKBKG/IKBKA/IKBKB
* AKT -| BAD; RALGAPA/RALGAPB (phosphorylation)
* AKT -| FOXO4
* BAD -| BCL2L1
* IKBKG/IKBKA/IKBKB -> NFKB1/RELA
* RALGAPA/RALGAPB -| RALA/RALB
* RALA/RALB -> JNK; EXOC2; PLD1_2; RALBP1
* EXOC2 -> TBK1
* TBK1 -> REL
* RALBP1 -> CDC42; RAC1/RAC2/RAC3
* CDC42 -> JNK
* FOXO4 -> TNFSF6
* RGL2 -> RALA/RALB
* RGL1 -> RALA/RALB
* RALGDS -> RALA/RALB
* RAF1 -> MAP2K1/MAP2K2 (phosphorylation)
* MAP2K1/MAP2K2 -> ERK (phosphorylation)
* ERK -> PLA1A group (PLA1A, PLA2G, PLA2G4, PLA2G6, PLA2G16); ELK1; ETS1/ETS2
* RAPGEF5 -> RAP1A/RAP1B
* BRAP -| KSR1/KSR2
* PLCE -> Diacylglycerol; D-myo-Inositol 1,4,5-trisphosphate
* Diacylglycerol -> PRKCA/PRKCB/PRKCG
* RALBP1 -> ARF6
* ARF6 -> RAC1
* RIN1 -> ABL1/ABL2; RAB5A/RAB5B/RAB5C
* RASA1 group (RASA1, RASA2, RASA3, RASA4, SYNGAP, RASAL1, RASAL2, RASAL3) -> HRAS group
* EGF group (EGF, TGFA, FGF1, FGF2, FGF, FGF19, FGF21, FGF23, NGFA, NGFB, BDNF, NTF3, NTF4, INS, IGF1, IGF2, PDGFA, PDGFB, PDGFC_D, CSF1, KITLG, FLT3LG, VEGFA, VEGFB, PGF, VEGFC_D, HGF, ANGPT1, ANGPT2, ANGPT4, EFNA) -> EGFR group (EGFR, FGFR1, FGFR2, FGFR3, FGFR4, NGFR, NTRK1, NTRK2, INSR, IGF1R, PDGFRA, PDGFRB, CSF1R, KIT, FLT3, FLT1, FLT4, KDR, MET, TEK, EPHA2)
* EGFR group -> SHC1 group (SHC1, SHC2, SHC3, SHC4)
* SHC1 group --- GRB2
* GRB2 --- GAB1/GAB2; PTPN11
* GRB2 -> SOS
* SOS -> HRAS group
* TRAV/TRBV -> ZAP70
* ZAP70 -> LAT
* LAT -> PLCG1/PLCG2
* PLCG1/PLCG2 -> Diacylglycerol
* Diacylglycerol -> RASGRP1 group (RASGRP1, RASGRP2, RASGRP3, RASGRP4) (indirect effect)
* RASGRP1 group -> HRAS group
* HTR7 -> GNB1 group (GNB1, GNB2, GNB3, GNB4, GNB5, GNG2, GNG3, GNG4, GNG5, GNG7, GNG8, GNG10, GNG11, GNG12, GNG13, GNGT1, GNGT2)
* HTR7 -> 3',5'-Cyclic AMP; Calcium cation (indirect effect)
* 3',5'-Cyclic AMP -> PKA
* PKA -> RASGRF1/RASGRF2 (phosphorylation)
* RASGRF1/RASGRF2 -> HRAS group
* GNB1 group -> RASGRF1/RASGRF2
* Calcium cation -> CALM
* CALM -> RASGRF1/RASGRF2
* GTP --- HRAS group
* SHOC2 --- HRAS group; RAF1
* SOS -> HRAS/KRAS/NRAS; MRAS
* MRAS -> RASSF5; PIK3CA_B_D/PIK3R1_2_3; AF6; RAPGEF5
* HRAS/KRAS/NRAS -> RASSF5; TIAM1; PIK3CA_B_D/PIK3R1_2_3; AF6; RAF1; BRAP; RALGDS; PLCE; RIN1
* RASGRP1 group -> HRAS/KRAS/NRAS
* RASGRF1 -> HRAS/KRAS/NRAS; MRAS; RRAS
* RRAS -> RASSF5; PIK3CA_B_D/PIK3R1_2_3; RAF1; RALGDS; PLCE; RALBP1

## Orthologs on the map
* phosphatidylinositol-4,5-bisphosphate 3-kinase catalytic subunit alpha/beta/delta (PIK3CA_B_D, K00922) [EC 2.7.1.153]: human PIK3CA, PIK3CB, PIK3CD, PIK3CG
* secretory phospholipase A2 (PLA2G, SPLA2, K01047) [EC 3.1.1.4]: human PLA2G10BP, PLA2G2D, PLA2G2E, PLA2G2C, PLA2G3, PLA2G1B, PLA2G2A, PLA2G5, PLA2G2F, PLA2G12A, PLA2G10, PLA2G12B
* phospholipase D1/2 (PLD1_2, K01115) [EC 3.1.4.4]: human PLD1, PLD2; budding yeast SPO14
* phosphatidylinositol phospholipase C, gamma-1 (PLCG1, K01116) [EC 3.1.4.11]: human PLCG1
* Bcl-2-antagonist of cell death (BAD, K02158): human BAD
* calmodulin (CALM, K02183): human CALML6, CALML5, CALM1, CALM2, CALM3, CALML3, CALML4; budding yeast CMD1
* nuclear factor NF-kappa-B p105 subunit (NFKB1, K02580): human NFKB1
* nerve growth factor, beta (NGFB, K02582): human NGF
* tumor necrosis factor receptor superfamily member 16 (NGFR, TNFRSF16, K02583): human NGFR
* phosphoinositide-3-kinase regulatory subunit alpha/beta/delta (PIK3R1_2_3, K02649): human P3R3URF-PIK3R3, PIK3R5, PIK3R1, PIK3R2, PIK3R3
* classical protein kinase C alpha type (PRKCA, K02677) [EC 2.7.11.13]: human PRKCA, PRKCB, PRKCG; budding yeast PKC1
* C-ets-1 (ETS1, pnt, K02678): human ETS1, ETS2
* GTPase HRas (HRAS, K02833): human HRAS
* son of sevenless (SOS, K03099): human SOS1, SOS2; budding yeast CDC25
* neurotrophic tyrosine kinase receptor type 1 (NTRK1, TRKA, K03176) [EC 2.7.10.1]: human NTRK1
* 5-hydroxytryptamine receptor 7 (HTR7, K04163): human HTR7
* protein kinase A (PKA, K04345) [EC 2.7.11.11]: human PRKACA, PRKACB, PRKACG, PRKX; budding yeast TPK1, TPK3, TPK2
* guanine nucleotide-binding protein G(I)/G(S)/G(O) subunit gamma-12 (GNG12, K04347): human GNG12, 648044
* Ras-specific guanine nucleotide-releasing factor 1 (RASGRF1, K04349): human RASGRF1
* RAS guanyl-releasing protein 1 (RASGRP1, K04350): human RASGRP1
* Ras GTPase-activating protein 1 (RASA1, RASGAP, K04352): human RASA1
* Ras-related protein Rap-1A (RAP1A, K04353): human RAP1A
* brain-derived neurotrophic factor (BDNF, K04355): human BDNF
* neurotrophin 3 (NTF3, K04356): human NTF3
* epidermal growth factor (EGF, K04357): human EGF
* fibroblast growth factor (FGF, K04358): human FGF1, FGF2, FGF3, FGF4, FGF5, FGF6, FGF7, FGF8, FGF9, FGF10, FGF11, FGF12, FGF13, FGF14, FGF20, FGF21, FGF22, FGF23, FGF18, FGF17, FGF16, FGF19
* platelet-derived growth factor subunit A (PDGFA, K04359): human PDGFA, PDGFB
* neurotrophic tyrosine kinase receptor type 2 (NTRK2, TRKB, K04360) [EC 2.7.10.1]: human NTRK2
* epidermal growth factor receptor (EGFR, ERBB1, K04361) [EC 2.7.10.1]: human EGFR
* fibroblast growth factor receptor 1 (FGFR1, CD331, K04362) [EC 2.7.10.1]: human FGFR1
* platelet-derived growth factor receptor alpha (PDGFRA, CD140A, K04363) [EC 2.7.10.1]: human PDGFRA
* growth factor receptor-bound protein 2 (GRB2, K04364): human GRB2
* RAF proto-oncogene serine/threonine-protein kinase (RAF1, K04366) [EC 2.7.11.1]: human RAF1
* mitogen-activated protein kinase kinase 1 (MAP2K1, MEK1, K04368) [EC 2.7.12.2]: human MAP2K1
* mitogen-activated protein kinase kinase 2 (MAP2K2, MEK2, K04369) [EC 2.7.12.2]: human MAP2K2
* mitogen-activated protein kinase 1/3 (ERK, MAPK1_3, K04371) [EC 2.7.11.24]: human MAPK1, MAPK3; budding yeast FUS3, KSS1
* ETS domain-containing protein Elk-1 (ELK1, K04375): human ELK1
* tumor necrosis factor ligand superfamily member 6 (TNFSF6, FASL, K04389): human FASLG
* Ras-related C3 botulinum toxin substrate 1 (RAC1, K04392): human RAC1
* cell division control protein 42 (CDC42, K04393): human CDC42; budding yeast CDC42
* p21-activated kinase 1 (PAK1, K04409) [EC 2.7.11.1]: human PAK1; budding yeast STE20
* p21-activated kinase 2 (PAK2, K04410) [EC 2.7.11.1]: human PAK2
* serine/threonine kinase 4 (STK4, MST1, K04411): human STK4
* mitogen-activated protein kinase 8/9/10 (c-Jun N-terminal kinase) (JNK, K04440) [EC 2.7.11.24]: human MAPK8, MAPK9, MAPK10
* RAC serine/threonine-protein kinase (AKT, K04456) [EC 2.7.11.1]: human AKT3, AKT1, AKT2
* inhibitor of nuclear factor kappa-B kinase subunit alpha (IKBKA, IKKA, K04467) [EC 2.7.11.10]: human CHUK
* Ras homolog gene family, member A (RHOA, K04513): human RHOA; budding yeast RHO1
* insulin (INS, K04526): human INS
* insulin receptor (INSR, CD220, K04527) [EC 2.7.10.1]: human INSR
* guanine nucleotide-binding protein G(I)/G(S)/G(T) subunit beta-1 (GNB1, K04536): human GNB1; budding yeast STE4
* guanine nucleotide-binding protein G(I)/G(S)/G(T) subunit beta-2 (GNB2, K04537): human GNB2
* guanine nucleotide-binding protein subunit beta-4 (GNB4, K04538): human GNB4
* guanine nucleotide-binding protein subunit beta-5 (GNB5, K04539): human GNB5
* guanine nucleotide-binding protein G(I)/G(S)/G(O) subunit gamma-3 (GNG3, K04540): human GNG3
* guanine nucleotide-binding protein G(I)/G(S)/G(O) subunit gamma-4 (GNG4, K04541): human GNG4
* guanine nucleotide-binding protein G(I)/G(S)/G(O) subunit gamma-5 (GNG5, K04542): human GNG5
* guanine nucleotide-binding protein G(I)/G(S)/G(O) subunit gamma-7 (GNG7, K04543): human GNG7
* guanine nucleotide-binding protein G(I)/G(S)/G(O) subunit gamma-8 (GNG8, K04544): human GNG8
* guanine nucleotide-binding protein G(I)/G(S)/G(O) subunit gamma-10 (GNG10, K04545): human GNG10
* guanine nucleotide-binding protein G(I)/G(S)/G(O) subunit gamma-11 (GNG11, K04546): human GNG11
* guanine nucleotide-binding protein G(I)/G(S)/G(O) subunit gamma-13 (GNG13, K04547): human GNG13
* guanine nucleotide-binding protein G(T) subunit gamma-T1 (GNGT1, K04548): human GNGT1
* guanine nucleotide-binding protein G(I)/G(S)/G(O) subunit gamma-T2 (GNGT2, K04549): human GNGT2
* Bcl-2-like 1 (apoptosis regulator Bcl-X) (BCL2L1, bcl-xL, K04570): human BCL2L1
* transcription factor p65 (RELA, K04735): human RELA
* insulin-like growth factor 1 receptor (IGF1R, CD221, K05087) [EC 2.7.10.1]: human IGF1R
* platelet-derived growth factor receptor beta (PDGFRB, CD140B, K05089) [EC 2.7.10.1]: human PDGFRB
* macrophage colony-stimulating factor 1 receptor (CSF1R, FMS, K05090) [EC 2.7.10.1]: human CSF1R
* proto-oncogene tyrosine-protein kinase Kit (KIT, SCFR, K05091) [EC 2.7.10.1]: human KIT
* fms-related tyrosine kinase 3 (FLT3, FLK2, K05092) [EC 2.7.10.1]: human FLT3
* fibroblast growth factor receptor 2 (FGFR2, CD332, K05093) [EC 2.7.10.1]: human FGFR2
* fibroblast growth factor receptor 3 (FGFR3, CD333, K05094) [EC 2.7.10.1]: human FGFR3
* fibroblast growth factor receptor 4 (FGFR4, CD334, K05095) [EC 2.7.10.1]: human FGFR4
* FMS-like tyrosine kinase 1 (FLT1, VEGFR1, K05096) [EC 2.7.10.1]: human FLT1
* FMS-like tyrosine kinase 4 (FLT4, VEGFR3, K05097) [EC 2.7.10.1]: human FLT4
* kinase insert domain protein receptor (KDR, VEGFR2, K05098) [EC 2.7.10.1]: human KDR
* proto-oncogene tyrosine-protein kinase Met (MET, HGFR, K05099) [EC 2.7.10.1]: human MET
* Eph receptor A2 (EPHA2, ECK, K05103) [EC 2.7.10.1]: human EPHA2
* endothelial-specific receptor tyrosine kinase (TEK, TIE2, K05121) [EC 2.7.10.1]: human TEK
* glutamate receptor ionotropic, NMDA 1 (GRIN1, K05208): human GRIN1
* glutamate receptor ionotropic, NMDA 2A (GRIN2A, K05209): human GRIN2A
* glutamate receptor ionotropic, NMDA 2B (GRIN2B, K05210): human GRIN2B
* TANK-binding kinase 1 (TBK1, K05410) [EC 2.7.11.10]: human TBK1
* vascular endothelial growth factor A (VEGFA, K05448): human VEGFA
* vascular endothelial growth factor C/D (VEGFC_D, K05449): human VEGFD, VEGFC
* platelet derived growth factor C/D (PDGFC_D, K05450): human PDGFC, PDGFD
* nerve growth factor, alpha (NGFA, K05451)
* macrophage colony-stimulating factor 1 (CSF1, MCSF, K05453): human CSF1
* fms-related tyrosine kinase 3 ligand (FLT3LG, K05454): human FLT3LG
* insulin-like growth factor 1 (IGF1, K05459): human IGF1
* hepatocyte growth factor (HGF, K05460): human HGF
* KIT ligand (KITLG, K05461): human KITLG
* ephrin-A (EFNA, K05462): human EFNA4-EFNA3, EFNA1, EFNA2, EFNA3, EFNA4, EFNA5
* angiopoietin 1 (ANGPT1, K05465): human ANGPT1
* angiopoietin 2 (ANGPT2, K05466): human ANGPT2
* angiopoietin 4 (ANGPT4, K05467): human ANGPT4
* afadin (AF6, MLLT4, K05702): human AFDN
* T-lymphoma invasion and metastasis-inducing protein 1 (TIAM1, K05731): human TIAM1
* p21-activated kinase 3 (PAK3, MRX30, K05733) [EC 2.7.11.1]: human PAK3
* p21-activated kinase 4 (PAK4, K05734) [EC 2.7.11.1]: human PAK4
* p21-activated kinase 6 (PAK6, K05735) [EC 2.7.11.1]: human BUB1B-PAK6, PAK6
* p21-activated kinase 5 (PAK5, PAK7, K05736) [EC 2.7.11.1]: human PAK5
* phosphatidylinositol phospholipase C, gamma-2 (PLCG2, K05859) [EC 3.1.4.11]: human PLCG2
* phosphatidylinositol phospholipase C, epsilon (PLCE, K05860) [EC 3.1.4.11]: human PLCE1
* SHC-transforming protein 1 (SHC1, K06279): human SHC2, SHC4, SHC3, SHC1
* abelson tyrosine-protein kinase 1 (ABL1, K06619) [EC 2.7.10.2]: human ABL1
* inhibitor of nuclear factor kappa-B kinase subunit beta (IKBKB, IKKB, K07209) [EC 2.7.11.10]: human IKBKB
* inhibitor of nuclear factor kappa-B kinase subunit gamma (IKBKG, IKKG, K07210): human IKBKG
* tyrosine-protein phosphatase non-receptor type 11 (PTPN11, SHP2, K07293) [EC 3.1.3.48]: human PTPN11
* tyrosine-protein kinase ZAP-70 (ZAP70, K07360) [EC 2.7.10.2]: human ZAP70
* linker for activation of T cells family member 1 (LAT, K07362): human LAT
* guanine nucleotide-binding protein G(I)/G(S)/G(T) subunit beta-3 (GNB3, K07825): human GNB3
* guanine nucleotide-binding protein G(I)/G(S)/G(O) subunit gamma-2 (GNG2, K07826): human GNG2
* GTPase KRas (KRAS, KRAS2, K07827): human KRAS; budding yeast RAS2, RAS1
* GTPase NRas (NRAS, K07828): human NRAS
* Ras-related protein R-Ras (RRAS, K07829): human RRAS
* Ras-related protein R-Ras2 (RRAS2, TC21, K07830): human RRAS2
* Ras-related protein M-Ras (MRAS, K07831): human MRAS
* Ras-related protein Ral-A (RALA, K07834): human RALA
* Ras-related protein Ral-B (RALB, K07835): human RALB
* Ras-related protein Rap-1B (RAP1B, K07836): human RAP1B; budding yeast RSR1
* Ras-related C3 botulinum toxin substrate 2 (RAC2, K07860): human RAC2
* Ras-related C3 botulinum toxin substrate 3 (RAC3, K07861): human RAC3
* Ras-related protein Rab-5A (RAB5A, K07887): human RAB5A
* Ras-related protein Rab-5B (RAB5B, K07888): human RAB5B; budding yeast YPT52
* Ras-related protein Rab-5C (RAB5C, K07889): human RAB5C
* ADP-ribosylation factor 6 (ARF6, K07941): human ARF6; budding yeast ARF3
* Ras association domain-containing protein 5 (RASSF5, RAPL, K08015): human RASSF5
* Rap guanine nucleotide exchange factor 5 (RAPGEF5, K08019): human RAPGEF5
* neurofibromin 1 (NF1, K08052): human NF1
* Ras GTPase-activating protein 2 (RASA2, GAP1M, K08053): human RASA2
* GRB2-associated-binding protein 2 (GAB2, K08091): human GAB2
* ral guanine nucleotide dissociation stimulator (RALGDS, K08732): human RALGDS
* RalA-binding protein 1 (RALBP1, K08773): human RALBP1
* transforming growth factor, alpha (TGFA, K08774): human TGFA
* abelson tyrosine-protein kinase 2 (ABL2, K08887) [EC 2.7.10.2]: human ABL2
* c-Rel proto-oncogene protein (REL, K09254): human REL
* GRB2-associated-binding protein 1 (GAB1, K09593): human GAB1
* Ras association domain-containing protein 1 (RASSF1, K09850): human RASSF1
* BRCA1-associated protein (BRAP, K10632) [EC 2.3.2.27]: human BRAP; budding yeast ETP1
* T cell receptor alpha chain V region (TRAV, K10784)
* T-cell receptor beta chain V region (TRBV, K10785)
* Ras-specific guanine nucleotide-releasing factor 2 (RASGRF2, K12326): human RASGRF2
* forkhead box protein O4 (FOXO4, K12358): human FOXO4
* RAS guanyl-releasing protein 2 (RASGRP2, K12361): human RASGRP2
* RAS guanyl-releasing protein 3 (RASGRP3, K12362): human RASGRP3
* RAS guanyl-releasing protein 4 (RASGRP4, K12363): human RASGRP4
* Ras GTPase-activating protein 3 (RASA3, K12380): human RASA3
* neurotrophin 4 (NTF4, K12457): human NTF4
* phosphatidylserine sn-1 acylhydrolase (PLA1A, K13618) [EC 3.1.1.111]: human PLA1A
* insulin-like growth factor 2 (IGF2, K13769): human IGF2
* kinase suppressor of Ras 1 (KSR1, K14958): human KSR1
* cytosolic phospholipase A2 (PLA2G4, CPLA2, K16342) [EC 3.1.1.4]: human PLA2G4B, PLA2G4E, PLA2G4F, PLA2G4D, PLA2G4A, PLA2G4C, JMJD7-PLA2G4B
* calcium-independent phospholipase A2 (PLA2G6, IPLA2, K16343) [EC 3.1.1.4]: human PLA2G6
* HRAS-like suppressor 3 (PLA2G16, K16817) [EC 3.1.1.32, 3.1.1.4]: human PLAAT3, PLAAT2
* vascular endothelial growth factor B (VEGFB, K16858): human VEGFB
* placenta growth factor (PGF, K16859): human PGF
* platelet-derived growth factor subunit B (PDGFB, K17386): human PDGFB
* SHC-transforming protein 2 (SHC2, K17447): human SHC2
* SHC-transforming protein 3 (SHC3, K17448): human SHC3
* SHC-transforming protein 4 (SHC4, K17449): human SHC4
* Ras GTPase-activating protein 4 (RASA4, CAPRI, K17630): human RASA4B, RASA4
* Ras/Rap GTPase-activating protein SynGAP (SYNGAP, RASA5, K17631): human SYNGAP1
* RAS protein activator-like 1 (RASAL1, K17632): human RASAL1
* RAS protein activator-like 2 (RASAL2, K17633): human RASAL2
* RAS protein activator-like 3 (RASAL3, K17634): human RASAL3
* ral guanine nucleotide dissociation stimulator-like 1 (RGL1, RGL, K17635): human RGL1
* ral guanine nucleotide dissociation stimulator-like 2 (RGL2, K17636): human RGL2
* exocyst complex component 2 (EXOC2, SEC5, K17637): human EXOC2; budding yeast SEC5
* Ras and Rab interactor 1 (RIN1, K17638): human RIN1
* fibroblast growth factor 1 (FGF1, K18496): human FGF1
* fibroblast growth factor 2 (FGF2, K18497): human FGF2
* kinase suppressor of Ras 2 (KSR2, K18529) [EC 2.7.11.1]: human KSR2
* leucine-rich repeat protein SHOC2 (SHOC2, SUR8, K19613): human SHOC2
* classical protein kinase C beta type (PRKCB, K19662) [EC 2.7.11.13]: human PRKCB
* classical protein kinase C gamma type (PRKCG, K19663) [EC 2.7.11.13]: human PRKCG
* C-ets-2 (ETS2, K21932): human ETS2
* fibroblast growth factor 23 (FGF23, K22428): human FGF23
* fibroblast growth factor 21 (FGF21, K22429): human FGF21
* fibroblast growth factor 19 (FGF19, K22603): human FGF19
* Ral GTPase-activating protein subunit alpha (RALGAPA, K25768): human RALGAPA1, RALGAPA2
* Ral GTPase-activating protein subunit beta (RALGAPB, K25769): human RALGAPB

## Compounds
* GDP (C00035)
* GTP (C00044)
* Calcium cation (C00076)
* Diacylglycerol (C00165)
* 3',5'-Cyclic AMP (C00575)
* D-myo-Inositol 1,4,5-trisphosphate (C01245)
* Phosphatidylinositol-3,4,5-trisphosphate (C05981)

## Network elements (human)
* EGF-EGFR-RAS-RASSF1 signaling pathway (N00096)
* EGF-EGFR-RAS-RalGDS signaling pathway (N00103)
* Regulation of GF-RTK-RAS-ERK signaling pathway, adaptor proteins (N01595)
* Regulation of GF-RTK-RAS-ERK signaling, MRAS-SHOC2-PP1 holophosphatase (N01598)

## Related pathways
* MAPK signaling pathway (map04010)
* Rap1 signaling pathway (map04015)
* Calcium signaling pathway (map04020)
* Endocytosis (map04144)
* PI3K-Akt signaling pathway (map04151)
* T cell receptor signaling pathway (map04660)
* Long-term potentiation (map04720)
* Regulation of actin cytoskeleton (map04810)

## Cross-references
* GO: 0032318

## References
* Karnoub AE and Weinberg RA. Ras oncogenes: split personalities. Nat Rev Mol Cell Biol 9:517-31 (2008) doi:10.1038/nrm2438
* Malumbres M and Barbacid M. RAS oncogenes: the first 30 years. Nat Rev Cancer 3:459-65 (2003) doi:10.1038/nrc1097
* Cox AD and Der CJ. Ras history: The saga continues. Small GTPases 1:2-27 (2010) doi:10.4161/sgtp.1.1.12178
* Cox AD and Der CJ. Ras family signaling: therapeutic targeting. Cancer Biol Ther 1:599-606 (2002) doi:10.4161/cbt.306
* Rajalingam K et al. Ras oncogenes and their downstream targets. Biochim Biophys Acta 1773:1177-95 (2007) doi:10.1016/j.bbamcr.2007.01.012
* Schubbert S et al. Hyperactive Ras in developmental disorders and cancer. Nat Rev Cancer 7:295-308 (2007) doi:10.1038/nrc2109
* Poulogiannis G et al. RAS signalling in the colorectum in health and disease. Cell Commun Adhes 19:1-9 (2012) doi:10.3109/15419061.2011.649380
* Berndt N et al. Targeting protein prenylation for cancer therapy. Nat Rev Cancer 11:775-91 (2011) doi:10.1038/nrc3151
* Overmeyer JH and Maltese WA. Death pathways triggered by activated Ras in cancer cells. Front Biosci (Landmark Ed) 16:1693-713 (2011) doi:10.2741/3814
* Rodriguez-Viciana P et al. Cancer targets in the Ras pathway. Cold Spring Harb Symp Quant Biol 70:461-7 (2005) doi:10.1101/sqb.2005.70.044
* Cox AD and Der CJ. The dark side of Ras: regulation of apoptosis. Oncogene 22:8999-9006 (2003) doi:10.1038/sj.onc.1207111
* Braun BS and Shannon K. Targeting Ras in myeloid leukemias. Clin Cancer Res 14:2249-52 (2008) doi:10.1158/1078-0432.CCR-07-1005
* Pino MS and Chung DC. The chromosomal instability pathway in colon cancer. Gastroenterology 138:2059-72 (2010) doi:10.1053/j.gastro.2009.12.065
* Schrader JW et al. Activation of small GTPases of the Ras and Rho family by growth factors active on mast cells. Mol Immunol 38:1181-6 (2002) doi:10.1016/S0161-5890(02)00060-3
* Ahearn IM et al. Regulating the regulator: post-translational modification of RAS. Nat Rev Mol Cell Biol 13:39-51 (2012) doi:10.1038/nrm3255
* Ehrhardt GR et al. A novel potential effector of M-Ras and p21 Ras negatively regulates p21 Ras-mediated gene induction and cell growth. Oncogene 20:188-97 (2001) doi:10.1038/sj.onc.1204053
* Goldfinger LE et al. RLIP76 (RalBP1) is an R-Ras effector that mediates adhesion-dependent Rac activation and cell migration. J Cell Biol 174:877-88 (2006) doi:10.1083/jcb.200603111
* Kortum RL et al. Ras and extracellular signal-regulated kinase signaling in thymocytes and T cells. Trends Immunol 34:259-68 (2013) doi:10.1016/j.it.2013.02.004
* Roberts DM et al. A vascular gene trap screen defines RasGRP3 as an angiogenesis-regulated gene required for the endothelial response to phorbol esters. Mol Cell Biol 24:10515-28 (2004) doi:10.1128/MCB.24.24.10515-10528.2004
* Reuther GW and Der CJ. The Ras branch of small GTPases: Ras family members don't fall far from the tree. Curr Opin Cell Biol 12:157-65 (2000) doi:10.1016/S0955-0674(99)00071-X
* Fernandez-Medarde A and Santos E. The RasGrf family of mammalian guanine nucleotide exchange factors. Biochim Biophys Acta 1815:170-88 (2011) doi:10.1016/j.bbcan.2010.11.001
* Iwashita S and Song SY. RasGAPs: a crucial regulator of extracellular stimuli for homeostasis of cellular functions. Mol Biosyst 4:213-22 (2008) doi:10.1039/b716357f
* Ory S and Morrison DK. Signal transduction: implications for Ras-dependent ERK signaling. Curr Biol 14:R277-8 (2004) doi:10.1016/j.cub.2004.03.023
* Matheny SA and White MA. Signaling threshold regulation by the Ras effector IMP. J Biol Chem 284:11007-11 (2009) doi:10.1074/jbc.R800082200
* Lemmon MA and Schlessinger J. Cell signaling by receptor tyrosine kinases. Cell 141:1117-34 (2010) doi:10.1016/j.cell.2010.06.011
* Skaper SD. The neurotrophin family of neurotrophic factors: an overview. Methods Mol Biol 846:1-12 (2012) doi:10.1007/978-1-61779-536-7_1
* Apken LH and Oeckinghaus A. The RAL signaling network: Cancer and beyond. Int Rev Cell Mol Biol 361:21-105 (2021) doi:10.1016/bs.ircmb.2020.10.005
* PubMed ids linked to this entry: 10712923, 11313946, 12217381, 12642680, 12778136, 14663478, 15062121, 15572660, 16869784, 16966426, 17384584, 17428555, 18413813, 18437264, 18568040, 19091743, 20420946, 20602996, 21111786, 21196257, 21686117, 22020205, 22189424, 22233291, 22367796, 23506953, 34074494
